Methylhistidine Metabolism (SMP0000715, PW000692)

Organism: Homo sapiens
Category: Metabolite Pathway / Metabolic

Reactions:
1. Transport: 3-Methylhistidine => 3-Methylhistidine
2. Transport: 3-Methylhistidine [Cytoplasm] => 3-Methylhistidine

Linked pathways:
Methylation via Actin or myosin containing a methylhistidine residue, Actin or myosin containing a histidine residue, S-Adenosylhomocysteine, S-Adenosylmethionine, 3-Methylhistidine, L-Histidine; Proteolysis via Actin or myosin containing a methylhistidine residue, 3-Methylhistidine; Excretion via 3-Methylhistidine

Proteins:
Actin or myosin containing a histidine residue (ACTB, P60709); Actin or myosin containing a methylhistidine residue (ACTB, P60709)

Metabolites:
3-Methylhistidine; L-Histidine; S-Adenosylhomocysteine; S-Adenosylmethionine

Summary:
Methylhistidine is a modified amino acid that is produced in myocytes during the methylation of actin and myosin. It is also formed from the methylation of L-histidine, which takes the methyl group from S-adenosylmethionine and forms S-adenosylhomocysteine as a byproduct. After its formation in the myocytes, methylhistidine enters the blood stream and travels to the kidneys, where it is excreted in the urine. Methylhistidine is present in the blood and urine in higher concentrations after skeletal muscle protein breakdown, which can occur due to disease or injury. Because of this, it can be used to judge how much muscle breakdown is occurring. Methylhistidine levels are also affected by diet, and may differ between vegetarian diets and those containing meats.

References:
PMID 21945731, PMID 1143090, PMID 5539225